MNXR197670: RXN-8232.c

Reaction: Albireodelphin + CoA = (E)-caffeoyl-CoA + Delphinidin 3,5,3'-triglucoside
Mass and charge balanced.
Compounds:
- Albireodelphin (MNXM1368868; seedM:cpd15070), C42H46O25, charge 0, SMILES O=C1C=C2OC(C3=CC(O)=C(O)C(O[C@@H]4O[C@H](CO)[C@@H](O)[C@H](O)[C@H]4O)=C3)=C(O[C@@H]3O[C@H](CO)[C@@H](O)[C@H](O)[C@H]3O)C=C2C(O[C@@H]2O[C@H](COC(=O)/C=C/C3=CC=C(O)C(O)=C3)[C@@H](O)[C@H](O)[C@H]2O)=C1
- CoA (MNXM727276; chebi:57287), C21H32N7O16P3S, charge -4, SMILES CC(C)(COP(=O)([O-])OP(=O)([O-])OC[C@H]1O[C@@H](N2C=NC3=C2N=CN=C3N)[C@H](O)[C@@H]1OP(=O)([O-])[O-])[C@@H](O)C(=O)NCCC(=O)NCCS
- (E)-caffeoyl-CoA (MNXM1369521; chebi:87136), C30H38N7O19P3S, charge -4, SMILES CC(C)(COP(=O)([O-])OP(=O)([O-])OC[C@H]1O[C@@H](N2C=NC3=C2N=CN=C3N)[C@H](O)[C@@H]1OP(=O)([O-])[O-])[C@@H](O)C(=O)NCCC(=O)NCCSC(=O)/C=C/C1=CC=C(O)C(O)=C1
- Delphinidin 3,5,3'-triglucoside (MNXM1370314; seedM:cpd15030), C33H40O22, charge 0, SMILES O=C1C=C2OC(C3=CC(O)=C(O)C(O[C@@H]4O[C@H](CO)[C@@H](O)[C@H](O)[C@H]4O)=C3)=C(O[C@@H]3O[C@H](CO)[C@@H](O)[C@H](O)[C@H]3O)C=C2C(O[C@@H]2O[C@H](CO)[C@@H](O)[C@H](O)[C@H]2O)=C1
EC numbers: 2.3.1.-

The same reaction in each source database:
- ModelSEED rxn24709 (RXN-8232.c): Caffeoyl-CoA + Delphinidin 3,5,3'-triglucoside = CoA + delphinidin 3-O-glucosyl-5-O-caffeoylglucoside-3'-O-glucoside
